ST3GAL1: pathway-derived functional interactions
Reactome functional interaction network. Organism: Homo sapiens.

ST3GAL1 acts on [catalysis] ACAN, FMOD, KERA, LUM, MUC1, MUC12, MUC13, MUC15, MUC16, MUC17, MUC19, MUC2, MUC20, MUC21, MUC3A, MUC3B, MUC4, MUC5AC, MUC5B, MUC6, MUC7, MUCL1, OGN, OMD, PRELP.